# DNA polymerase phi
KEGG ortholog K02331
Symbol: POL5, MYBBP1A
EC: 2.7.7.7

Functional classification:
- KEGG Orthology (KO) > Brite Hierarchies > Protein families: genetic information processing > Chromosome and associated proteins
- KEGG Orthology (KO) > Brite Hierarchies > Protein families: genetic information processing > DNA repair and recombination proteins
- Enzymes > 2. Transferases > 2.7  Transferring phosphorus-containing groups > 2.7.7  Nucleotidyltransferases > 2.7.7.7  DNA-directed DNA polymerase
- Chromosome and associated proteins > Eukaryotic type > Chromatin remodeling factors > B-WICH complex
- DNA repair and recombination proteins > Eukaryotic type > Other factors with a suspected DNA repair function > DNA polymerases
- DNA polymerases [br01612.html] > DNA polymerases in prokaryotes, eukaryotes and viruses

Genes in model organisms:
- Homo sapiens (human): MYBBP1A
- Mus musculus (house mouse): Mybbp1a
- Drosophila melanogaster (fruit fly): Mybbp1A
- Caenorhabditis elegans (nematode): K04C2.2
- Saccharomyces cerevisiae (budding yeast): POL5
- Arabidopsis thaliana (thale cress): AT5G64420
- Rattus norvegicus (rat): Mybbp1a
- Danio rerio (zebrafish): mybbp1a
- Schizosaccharomyces pombe (fission yeast): pol5
- Oryza sativa japonica (Japanese rice): 4328227

References:
- Shimizu K et al. The fifth essential DNA polymerase phi in Saccharomyces cerevisiae is localized to the nucleolus and plays an important role in synthesis of rRNA. Proc Natl Acad Sci U S A 99:9133-8 (2002) doi:10.1073/pnas.142277999
- Nadeem FK et al. Pol5p, a novel binding partner to Cdc10p in fission yeast involved in rRNA production. Mol Genet Genomics 276:391-401 (2006) doi:10.1007/s00438-006-0144-6
- Jones LC et al. Myb-binding protein 1a augments AhR-dependent gene expression. J Biol Chem 277:22515-9 (2002) doi:10.1074/jbc.M200740200
